Left side:
- tetradecanoate: CHEBI:30807; formula C14H27O2, charge -1; SMILES CCCCCCCCCCCCCC(=O)[O-]
- reduced [NADPH--hemoprotein reductase]: GENERIC:11964; reactive part FMNH2 (CHEBI:57618)
- O2 [dioxygen]: CHEBI:15379; formula O2, charge 0; SMILES O=O
Right side:
- 10-hydroxytetradecanoate [10-hydroxymyristate]: CHEBI:167545; formula C14H27O3, charge -1; SMILES CCCCC(O)CCCCCCCCC(=O)[O-]
- oxidized [NADPH--hemoprotein reductase]: GENERIC:11965; reactive part FMN (CHEBI:58210)
- H2O [water]: CHEBI:15377; formula H2O, charge 0; SMILES O
- H(+) [hydron]: CHEBI:15378; formula H, charge 1; SMILES [H+]
Reaction SMILES (left to right): CCCCCCCCCCCCCC(=O)[O-].CC1=C(C)C=C2C(=C1)NC1=C(NC(=O)NC1=O)N2C[C@H](O)[C@H](O)[C@H](O)COP(=O)([O-])[O-].O=O>>CCCCC(O)CCCCCCCCC(=O)[O-].CC1=C(C)C=C2C(=C1)/N=C1/C(=O)[N-]C(=O)N=C1N2C[C@H](O)[C@H](O)[C@H](O)COP(=O)([O-])[O-].[H]O[H].[H+]
Status: approved, chemically balanced.

Enzymes curated in Swiss-Prot (1 proteins, 1 organisms):
- Homo sapiens (Human): CYP4Z1, Cytochrome P450 4Z1 (Q86W10; physiological direction left-to-right; experimental; PMID:19090726)

Literature: PMID:19090726

These participants make up RHEA:66880: tetradecanoate + reduced [NADPH--hemoprotein reductase] + O2 = 10-hydroxytetradecanoate + oxidized [NADPH--hemoprotein reductase] + H2O + H(+)
